Tilidine
KEGG drug group DG00823

Class
* Neuropsychiatric agent
* DG01564  Opioid receptor agonist
* DG01563  mu-Opioid receptor agonist
* Analgesic
* DG01984  Opioid analgesics

Members
* D08597  Tilidine (INN)
* D06147  Tilidine hydrochloride (USAN)

Comment
* ATC code: N02AX01
